Pathway figure: CREM as a regulatory checkpoint of CAR and IL-15 signaling in NK cells
Paper: Disarming a molecular brake: cAMP-responsive element modulator deletion supercharges CAR-NK cells. Sudheendra Hebbar Subramanyam, et al. Signal Transduct Target Ther. 2025;10(NA). PMC12391549, F1
Candidate Mus musculus genes, from OCR of the figure and alias matching: Stat3, Crem, Tnf

Caption: CREM as a regulatory checkpoint of CAR and IL-15 signaling in NK cells. This schematic illustrates the dual function of CREM in CAR-NK cells through two primary pathways: IL-15 signaling and CAR activation. Activation by IL-15 stimulates PKA-CREB pathway and/or STAT5, whereas CAR stimulation initiates ITAM signaling; both pathways ultimately leads to the induction of CREM. CRISPR-Cas9 deletion of CREM results in increased effector function with enhanced expression of TNF and IFN-γ and heightened resistance to tumor-induced immunosuppression, pinpointing the function of CREM as a potential intracellular regulator of CAR-NK cell function
